4-hydroxy-2-oxoglutarate glyoxylate-lyase (pyruvate-forming)
KEGG reaction R00471

Equation
(4R)-4-Hydroxy-2-oxoglutarate <=> Pyruvate + Glyoxylate

Compounds
- Pyruvate (C00022, C3H4O3)
- Glyoxylate (C00048, C2H2O3)
- (4R)-4-Hydroxy-2-oxoglutarate (C05946, C5H6O6)

Substrate-product pairs
- Pyruvate / (4R)-4-Hydroxy-2-oxoglutarate (RC00307)
- Glyoxylate / (4R)-4-Hydroxy-2-oxoglutarate (RC00308)

Pathways
- Arginine and proline metabolism (map00330)
- Metabolic pathways (map01100)

Enzymes
- 4-hydroxy-2-oxoglutarate aldolase (EC 4.1.3.16)

Orthologs
- 4-hydroxy-2-oxoglutarate aldolase (HOGA1, K18123): human HOGA1

Cross-references
- RHEA: 30690
